MNXR192498: reaction in the MetaNetX namespace

Reaction: alpha-cembratriene-ol + diphosphate = (2E,6E,10E)-geranylgeranyl diphosphate + H2O
Mass and charge balanced.
Compounds:
- alpha-cembratriene-ol (MNXM1107407; metacycM:CPD-18854), C20H34O, charge 0, SMILES C/C1=C\CC[C@](C)(O)/C=C/[C@H](C(C)C)CC/C(C)=C/CC1
- diphosphate (MNXM11; chebi:33019), HO7P2, charge -3, SMILES [H]OP(=O)([O-])OP(=O)([O-])[O-]
- (2E,6E,10E)-geranylgeranyl diphosphate (MNXM728266; chebi:58756), C20H33O7P2, charge -3, SMILES CC(C)=CCC/C(C)=C/CC/C(C)=C/CC/C(C)=C/COP(=O)([O-])OP(=O)([O-])[O-]
- H2O (WATER; mnx:WATER), H2O, charge 0, SMILES [H]O[H]
EC numbers: 4.2.3

The same reaction in each source database:
- MetaCyc RXN18C3-20: geranylgeranyl diphosphate + H2O => alpha-cembratriene-ol + diphosphate
